A KEGG ortholog group

Functional classification:
* KEGG Orthology (KO) > Not Included in Pathway or Brite > Unclassified: metabolism > Enzymes with EC numbers
* Enzymes > 2. Transferases > 2.1  Transferring one-carbon groups > 2.1.1  Methyltransferases > 2.1.1.317  this ortholog

This ortholog is sphingolipid C9-methyltransferase.
KEGG ortholog K20238
EC: 2.1.1.317

References:
* Ramamoorthy V et al. Sphingolipid C-9 methyltransferases are important for growth and virulence but not for sensitivity to antifungal plant defensins in Fusarium graminearum. Eukaryot Cell 8:217-29 (2009) PMID:19028992
